EC 1.21.4.3: sarcosine reductase (BRENDA)

Protein:
- Peptoclostridium litorale [Harms 1998]
- ATCC 49065, DSM 3953, expression of enzyme is induced only when grown on sarcosine or creatine; Peptoclostridium acidaminophilum [Hormann 1989]
- DSM 3953; Peptoclostridium acidaminophilum [Meyer 1995, Harms 1998]
- DSM 402; Bacillus subtilis [Harms 1998]
- DSM 525, ATCC 6013; Clostridium pasteurianum [Harms 1998]
- DSM 5388, expression of enzyme is induced only when grown on sarcosine; Peptoclostridium litorale [Meyer 1995]
- DSM 633; Clostridium sporogenes [Harms 1998]
- DSM 6911, grown on creatine; Tissierella creatinophila [Harms 1998]
- DSM 87, ATCC 12837; Azotobacter vinelandii [Harms 1998]

Natural substrates and products:
- N-methylglycine + phosphate + thioredoxin -> acetyl phosphate + methylamine + thioredoxin disulfide; Peptoclostridium acidaminophilum, Peptoclostridium litorale, Bacillus subtilis, Clostridium pasteurianum, Azotobacter vinelandii, Clostridium sporogenes, Tissierella creatinophila [Meyer 1995, Harms 1998]
- N-methylglycine + phosphate + thioredoxin -> acetyl phosphate + methylamine + thioredoxin disulfide (involved in creatinine and creatine metabolism, intermediate of choline degradation); Peptoclostridium acidaminophilum [Hormann 1989]

Substrates and products:
- N-methylglycine + phosphate + dithioerythritol -> acetyl phosphate + methylamine + dithioerythritol disulfide; Peptoclostridium acidaminophilum [Hormann 1989]
- N-methylglycine + phosphate + thioredoxin -> acetyl phosphate + methylamine + thioredoxin disulfide; Peptoclostridium acidaminophilum [Hormann 1989]

Cofactors:
- NADH (5% of activity compared to NADPH); Peptoclostridium acidaminophilum [Hormann 1989]
- NADPH (preferred as physiological electron donor); Peptoclostridium acidaminophilum [Hormann 1989]

Activators (+):
- dithioerythritol (can serve as artificial electron donor); Peptoclostridium acidaminophilum [Hormann 1989]

Inhibitors (-):
- hydroxylamine; Peptoclostridium acidaminophilum [Meyer 1995]
- hydroxylamine (20% inhibition at 1 mM); Peptoclostridium acidaminophilum [Hormann 1989]

KM:
- 11 mM for dithioerythritol (pH 7.7, 37°C); Peptoclostridium acidaminophilum [Hormann 1989]
- 3.7 mM for N-methylglycine (pH 7.7, 37°C); Peptoclostridium acidaminophilum [Hormann 1989]

Specific activity:
- 114 µmol/min/mg (pH 7, 37°C, extract from bacteria that were grown on alanine and sarcosine); Peptoclostridium litorale [Meyer 1995]
- 137 µmol/min/mg (pH 7.7, 37°C, extract from bacteria that were grown on formate and creatine); Peptoclostridium acidaminophilum [Hormann 1989]
- 217 µmol/min/mg (pH 7.7, 37°C, extract from bacteria that were grown on formate and sarcosine); Peptoclostridium acidaminophilum [Hormann 1989]
- 229 µmol/min/mg (pH 7, 37°C, extract from bacteria that were grown on formate and sarcosine); Peptoclostridium acidaminophilum [Meyer 1995]

Localisation:
- cytoplasm; Peptoclostridium acidaminophilum [Hormann 1989]

Subunits:
- dimer (2 * 21000, gel filtration, SDS-PAGE); Tissierella creatinophila [Harms 1998]

Molecular weight:
- 21000 Da (protein A, SDS-PAGE); Tissierella creatinophila [Harms 1998]
- 45000 Da (protein A, gel filtration); Tissierella creatinophila [Harms 1998]

pH optimum:
- 7; Peptoclostridium acidaminophilum [Meyer 1995]
- 7.7-8 (highest activity in K-phosphate buffer); Peptoclostridium acidaminophilum [Hormann 1989]

Temperature optimum:
- 37 °C; Peptoclostridium acidaminophilum [Hormann 1989]

pH stability:
- 4.9 (complete loss of activity within 24 h); Tissierella creatinophila [Harms 1998]
- 5.2 (38% loss of activity within 24 h); Tissierella creatinophila [Harms 1998]
- 5.4-5.8 (10% loss of activity within 24 h); Tissierella creatinophila [Harms 1998]

Storage:
- -20°C, 15% loss of activity within one week; Peptoclostridium acidaminophilum [Hormann 1989]
- -20°C, stable for several weeks; Tissierella creatinophila [Harms 1998]

Purification:
- components A, B and C of enzyme complex purified separately; Peptoclostridium acidaminophilum, Tissierella creatinophila [Harms 1998]

References:
[Hormann 1989] Hormann, K.; Andreesen, J.R. Reductive cleavage of sarcosine and betaine by Eubacterium acidaminophilum via enzyme systems different from glycine reductase (1989), Arch. Microbiol., 153, 50-59.
[Meyer 1995] Meyer, M.; Granderath, K.; Andreesen, J.R. Purification and characterization of protein PB of betaine reductase and its relationship to the corresponding proteins glycine reductase and sarcosine reductase from Eubacterium acidaminophilum (1995), Eur. J. Biochem., 234, 184-191.
[Harms 1998] Harms, C.; Ludwig, U.; Andressen, J.R. Sarcosine reductase of Tissierella creatinophila: purification and characterization of its components (1998), Arch. Microbiol., 170, 442-450.